Organism: Bos taurus
Type: enzyme
General function: Secondary metabolites biosynthesis, transport and catabolism

Associated metabolites:
Iron; Heme

Protein: CYP4A22 protein (gene CYP4A22, UniProt A5PK83, BMDBP01438)